hsa-miR-4263
Homo sapiens, miRTarBase

Content: experimentally tested microRNA to target interactions; genes are those of the organism named

Weak evidence from HITS-CLIP, PMID 19536157 (11):
ABCD2, BBX, CAPZA2, GCK, HLA-DRB5, HLTF, HNF4G, HOPX, MRPL19, NEUROD1, ZNF71

Weak evidence from HITS-CLIP, PMID 23313552 (7):
SARAF, KITLG, NEGR1, SAMD8, CD164, STX6, UBE2Z

Weak evidence from HITS-CLIP, PMID 23706177 (1):
- AGO2 (argonaute RISC catalytic component 2)

Weak evidence from HITS-CLIP, PMID 23824327 (22):
SCN1A, CREB1, EFNA5, DNAAF9, GATM, AAGAB, TET1, ZHX1, ITGB8, SERTAD4, MISO1, IMP4, STXBP5L, CRY2, ATIC, VN1R1, ALDH18A1, SMU1, ITGA1, PPP2R1B, CDC50B, ATP6AP2

Weak evidence from HITS-CLIP, PMID 27418678 (2):
- C21orf91 (chromosome 21 open reading frame 91)
- ZNF688 (zinc finger protein 688)

Weak evidence from PAR-CLIP, PMID 20371350 (4):
DNAJC8 RDH11 CLDN12 ZBTB18

Weak evidence from PAR-CLIP, PMID 21572407 (11):
- SMC5 (structural maintenance of chromosomes 5)
- PEX7 (peroxisomal biogenesis factor 7)
- VEGFA (vascular endothelial growth factor A)
- DAPK2 (death associated protein kinase 2)
- ARK2N (arkadia (RNF111) N-terminal like PKA signaling regulator 2N)
- HOXB3 (homeobox B3)
- HPRT1 (hypoxanthine phosphoribosyltransferase 1)
- BICD2 (BICD cargo adaptor 2)
- LHFPL2 (LHFPL tetraspan subfamily member 2)
- RGMB (repulsive guidance molecule BMP co-receptor b)
- NDFIP2 (Nedd4 family interacting protein 2)

Weak evidence from PAR-CLIP, PMID 22012620 (9):
SCN9A STARD5 YES1 SFMBT2 RALGAPA2 ACVR2B CRIM1 SGO1 JARID2

Weak evidence from PAR-CLIP, PMID 22100165 (3):
- PRR3 (proline rich 3)
- TLX3 (T cell leukemia homeobox 3)
- GLCE (glucuronic acid epimerase)

Weak evidence from PAR-CLIP, PMID 23446348 (12):
ZNF347, SUGT1, UBB, KLHL15, BMP2, ONECUT3, ERCC4, IRF2BP2, YOD1, FZD9, UBN2, H1-4

Weak evidence from PAR-CLIP, PMID 23592263 (5):
- B2M (beta-2-microglobulin)
- DCAF7 (DDB1 and CUL4 associated factor 7)
- LINC02872 (long independently transcribed non-coding RNA 2872)
- SUCO (SUN domain containing ossification factor)
- SUMO2 (small ubiquitin like modifier 2)

Weak evidence from PAR-CLIP, PMID 24398324 (1):
PTBP2

Weak evidence from PAR-CLIP, PMID 26701625 (3):
- EIF5A2 (eukaryotic translation initiation factor 5A2)
- LMNB2 (lamin B2)
- PKM (pyruvate kinase M1/2)

Weak evidence from PAR-CLIP, PMID 27292025 (3):
SLC12A7 DYNLL2 PPP1R11
